Curated chemical-gene interactions, Comparative Toxicogenomics Database
Organism: organism not stated

The compound binds to protein:
- PGRMC1 (PMID 37087062)

Compound: AG205 (MeSH C513963)
